Galactokinase (GH11113p, Galk, UniProt Q9VSS5)

Organism: not recorded
EC: 2.7.1.6
Copies in the complex: 2

Reactions catalysed
D-Galactose + Adenosine triphosphate => Galactose 1-phosphate + Adenosine diphosphate